Lipid Peroxides
Oplegnathus fasciatus, Comparative Toxicogenomics Database, MeSH D008054

Effects on cell and tissue processes:
- [bisphenol A results in increased lipid oxidation] which results in increased abundance of Lipid Peroxides, in Plasma (PMID 27299659)
